Welander distal myopathy
KEGG disease H01975
Category: Nervous system disease; Musculoskeletal disease

Welander distal myopathy (WDM) is an autosomal dominant disorder with late onset predominantly affecting distal extensor muscles of the hands and the feet. The disorder is considered as the most common of the distal myopathies but is almost only seen in Sweden and some parts of Finland. WDM is caused by mutations in TIA1 gene which encodes a key component of stress granules.

[Genes]
- TIA1 (TIA1 cytotoxic granule associated RNA binding protein)

[Parent group]
- Distal myopathy

[Classification]
- Human diseases in ICD-11 classification > 08 Diseases of the nervous system > Diseases of neuromuscular junction or muscle > Primary disorders of muscles > 8C75  Distal myopathies

[Cross-references]
- ICD-11: 8C75
- MeSH: C536690
- OMIM: 604454

[References]
- Ahlberg G et al. Welander hereditary distal myopathy, a molecular genetic comparison to hereditary myopathies with inclusion bodies. Neuromuscul Disord 8:111-4 (1998) PMID:9608564
- Hackman P et al. Welander distal myopathy is caused by a mutation in the RNA-binding protein TIA1. Ann Neurol 73:500-9 (2013) doi:10.1002/ana.23831
